Reaction: Acetoacetyl-CoA + 2-Butenoate <-> Acetoacetate + Crotonoyl-CoA (SABIO-RK)

Clostridium sp.: butyrate---acetoacetate CoA-transferase (EC 2.8.3.9). Source: Butyryl-CoA:Acetoacetate CoA-transferase from a Lysine-fermenting Clostridium (PMID 624727).
  2-Butenoate + Acetoacetyl-CoA => Acetoacetate + Crotonoyl-CoA; cofactor Mg2+; rate law Ping Pong; pH 8.1, 25 °C; concentration(Mg2+) 0.02 M, concentration(unknown compound) 1.2e-05 to 0.00024 mg/ml, concentration(2-Butenoate) 0 to 0.01 M, Km(2-Butenoate) 0.002 M, concentration(Acetoacetyl-CoA) 5e-05 M
  Crotonoyl-CoA + Acetoacetate => Acetoacetyl-CoA + 2-Butenoate; rate law Ping Pong; pH 7, 25 °C; Km(Crotonoyl-CoA) 0.000167 M, concentration(Acetoacetate) 0.001 M, concentration(Crotonoyl-CoA) 0 to 0.0001 M, Vmax 0.0001667 katal g^-1
  Acetoacetyl-CoA + 2-Butenoate => Acetoacetate + Crotonoyl-CoA; rate law Ping Pong; pH 7, 25 °C; concentration(2-Butenoate) 0.01 M, Vmax 0.001133 katal g^-1, Km(Acetoacetyl-CoA) 3.4e-06 M